# SDC3
Type: protein
Organism: Homo sapiens
Identifier: O75056
Protein name: Syndecan-3

Curated causal relations that act on it:
MDK (Midkine) up-regulates the activity of SDC3 by binding.
  Evidence (PMID 24659893; Homo sapiens, PANC-1 cell): Syndecan-3 is a high-affinity receptor for MK and an essential component for neurite outgrowths. Therefore, this suggests that as a neurite growth-promoting factor, MK and its receptor syndecan-3 may play an important role in the perineural invasion of pancreatic cancer.